KYAT1 (Homo sapiens): relations recorded in KEGG
The pairs below are inferred automatically from reactions and complexes. Any citations are for those, not for the pair itself.

KYAT1 catalyses a step that follows the step catalysed by GGH; NIT2; OPLAH [PMID 8908429, 9751079, 10559215, 10756023].
KYAT1 catalyses a step that precedes the step catalysed by BBOX1 [PMID 8908429, 9753662, 10559215, 10756023]; L2HGDH; PLOD1 [PMID 8908429, 10559215, 10756023]; PLOD2; PLOD3 [PMID 8908429, 10559215, 10756023]; TMLHE [PMID 627563, 8908429, 10559215, 10756023, 11431483, 11802770].